4-amino-2-((diethylamino)methyl)phenol
Homo sapiens, Comparative Toxicogenomics Database, MeSH C000613818

Interactions in context:
- 4-amino-2-((diethylamino)methyl)phenol analog inhibits the reaction [cyclohexyl methylphosphonofluoridate results in decreased activity of ACHE protein] (PMID 30312685)
- 4-amino-2-((diethylamino)methyl)phenol analog inhibits the reaction [Paraoxon results in decreased activity of ACHE protein] (PMID 30312685)
- 4-amino-2-((diethylamino)methyl)phenol analog inhibits the reaction [Sarin results in decreased activity of ACHE protein] (PMID 30312685)
- 4-amino-2-((diethylamino)methyl)phenol analog inhibits the reaction [VX-agent results in decreased activity of ACHE protein] (PMID 30312685)
